MNXR109480: n-tetradecanoyl-CoA,NADPH2:O2 oxidoreductase [11-(E) desaturating]

Reaction: NADH (MNXM10) + tetradecanoyl-CoA (MNXM1104283) + 5 H(+) (MNXM1) + O2 (MNXM735438) = trans-tetradec-11-enoyl-CoA (MNXM2437) + NAD(+) (MNXM8) + 2 H2O (WATER)
Mass and charge balanced.
EC numbers: 1.14.99.31 (Transferred entry: 1.14.19.24)

The same reaction in each source database:
- KEGG R05321 (n-tetradecanoyl-CoA,NADPH2:O2 oxidoreductase [11-(E) desaturating]): Tetradecanoyl-CoA + NADH + Oxygen + H+ <=> (E)-11-Tetradecenoyl-CoA + NAD+ + 2 H2O
- ModelSEED rxn03631 (n-tetradecanoyl-CoA, NADPH2:O2 oxidoreductase [11-(E) desaturating]; R05321; myristoyl-CoA 11-(E) desaturase; n-tetradecanoyl-CoA,NAD(P)H:O2 oxidoreductase [11-(E) desaturating]): NADH + O2 + H+ + Myristoyl-CoA = 2 H2O + NAD + (11E)-Tetradecenoyl-CoA
